MNXR181578: alcohol dehydrogenase [NAD(P)+]

Reaction: NADP(+) (MNXM5) + levopimaradienol (MNXM734877) = dehydroabietadienal (MNXM734770) + NADPH (MNXM738702)
Not balanced or not checked.
Compounds:
- NADP(+) (MNXM5; chebi:58349), C21H25N7O17P3, charge -3, SMILES NC(=O)C1=CC=C[N+]([C@@H]2O[C@H](COP(=O)([O-])OP(=O)([O-])OC[C@H]3O[C@@H](N4C=NC5=C4N=CN=C5N)[C@H](OP(=O)([O-])[O-])[C@@H]3O)[C@@H](O)[C@H]2O)=C1
- levopimaradienol (MNXM734877; metacycM:CPD-8705), C20H32O, charge 0, SMILES CC(C)C1=CC[C@H]2C(=C1)CCC1[C@](C)(CO)CCC[C@@]12C
- dehydroabietadienal (MNXM734770; metacycM:CPD-8724), C20H28O, charge 0, SMILES CC(C)C1=CC=C2C(=C1)CCC1[C@](C)(C=O)CCC[C@]21C
- NADPH (MNXM738702; chebi:57783), C21H26N7O17P3, charge -4, SMILES NC(=O)C1=CN([C@@H]2O[C@H](COP(=O)([O-])OP(=O)([O-])OC[C@H]3O[C@@H](N4C=NC5=C4N=CN=C5N)[C@H](OP(=O)([O-])[O-])[C@@H]3O)[C@@H](O)[C@H]2O)C=CC1
EC numbers: 1.1.1.71 (alcohol dehydrogenase [NAD(P)(+)])

The same reaction in each source database:
- ModelSEED rxn36252 (alcohol dehydrogenase [NAD(P)+]; ALCOHOL-DEHYDROGENASE-NADP+-RXN.c.metaexp.CPD-8705_CPD-8724_NADP_NADPH; alcohol dehydrogenase [NAD(P)]; alcohol:NAD(P)+ oxidoreductase; aldehyde reductase (NADPH/NADH); retinal reductase): NADP + levopimaradienol = NADPH + 3 H+ + dehydroabietadienal
